Bavunalimab (USAN/INN)
KEGG drug D12317
Also called: Pavunalimab

[Properties]
- Formula: C5576H8597N1481O1737S36
- Exact mass: 125248.9857
- Mol weight: 125326.21
- Type: Peptide Bispecific antibody
- Sequence: (Chain A) EVQLVESGGG LVKPGGSLRL SCAASGFTFS SYTMHWVRQA PGKGLEWVSF ISYDGNYKYY ADSVKGRFTI SRDNAKNSLY LQMNSLRAED TAVYYCARGG HLGPFDLWGQ GTMVTVSSGK PGSGKPGSGK PGSGKPGSEI VLTQSPATLS LSPGERATLS CRASQSVGSS YLAWYQQKPG QAPRLLIYGA SSRATGIPDR FSGSGSGTDF TLTISRLEPE DFAVYYCQQY GSSPWTFGQG TKVEIKEPKS SDKTHTCPPC PAPPVAGPSV FLFPPKPKDT LMISRTPEVT CVVVDVKHED PEVKFNWYVD GVEVHNAKTK PREEQYNSTY RVVSVLTVLH QDWLNGKEYK CKVSNKALPA PIEKTISKAK GQPREPQVYT LPPSREQMTK NQVKLTCLVK GFYPSDIAVE WESNGQPENN YKTTPPVLDS DGSFFLYSKL TVDKSRWQQG NVFSCSVLHE ALHSHYTQKS LSLSPGK (Chain B) EVQLVESGGG LVQPGGSLRL SCAASGFTFD DAWMSWVRQA PGKGLEWVAE ISTKANNHAT YYAESVKGRF TISRDDSKSS VYLQMNSLRA EDTAVYYCTR LATWDWYFDV WGQGTTVTVS SASTKGPSVF PLAPSSKSTS GGTAALGCLV KDYFPEPVTV SWNSGALTSG VHTFPAVLQS SGLYSLSSVV TVPSSSLGTQ TYICNVNHKP SDTKVDKKVE PKSCDKTHTC PPCPAPPVAG PSVFLFPPKP KDTLMISRTP EVTCVVVDVK HEDPEVKFNW YVDGVEVHNA KTKPREEEYN STYRVVSVLT VLHQDWLNGK EYKCKVSNKA LPAPIEKTIS KAKGQPREPQ VYTLPPSREE MTKNQVSLTC DVSGFYPSDI AVEWESDGQP ENNYKTTPPV LDSDGSFFLY SKLTVDKSRW EQGDVFSCSV LHEALHSHYT QKSLSLSPGK (Chain C) DIVLTQSPSS LSASVGDRVT ITCRASQSVD YDGDSYMNWY QQKPGKPPKL LIYAASELES GIPARFSGSG SGTDFTLTIS SLQPEDFATY YCQQSNEDPF TFGSGTKLEI KRTVAAPSVF IFPPSDEQLK SGTASVVCLL NNFYPREAKV QWKVDNALQS GNSQESVTEQ DSKDSTYSLS STLTLSKADY EKHKVYACEV THQGLSSPVT KSFNRGEC (Disulfide bridge: A22-A96, A161-A227, A257-B230, A260-B233, A291-A351, A397-A455, B22-B98, B148-B204, B224-C218, B264-B324, B370-B428, C23-C92, C138-C198)

[Efficacy]
- Antineoplastic, Immune checkpoint inhibitor

[Targets]
- CTLA4 (CD152)
- LAG3 (CD223)

[Pathways of the targets]
- Cell adhesion molecule (CAM) interaction (hsa04514)
- T cell receptor signaling pathway (hsa04660)

[Class]
- Antineoplastic
- DG02938  Immune checkpoint inhibitor

[Classification]
- Drug groups > Antineoplastic > DG02938  Immune checkpoint inhibitor
- Target-based classification of drugs > Cell surface molecules and ligands > Other cell surface molecules > Immune checkpoints > CTLA4 (CD152)
- Target-based classification of drugs > Cell surface molecules and ligands > Other cell surface molecules > Immune checkpoints > LAG3 (CD223)

[Cross-references]
- CAS: 2329669-78-3
- PubChem: 497620730
